Sugeonyl acetate
KEGG compound C17506

Properties
  Formula: C17H24O3
  Exact mass: 276.1725
  Mol weight: 276.37

Classification
  Lipids > PR  Prenol lipids > PR01 Isoprenoids > PR0103 C15 isoprenoids (sesquiterpenes) > PR010345 Patchoulane sesquiterpenoids

Cross-references
  PubChem: 96023852
  ChEBI: 81142
  NIKKAJI: J550.916E
